GF-RTK-RAS-ERK signaling pathway
KEGG network element N01592, Homo sapiens
Type: Reference

[Definition]
GF -> RTK -> GRB2 -> SOS -> RAS -> RAF -> MEK -> ERK

[Steps]
1. GF activates RTK.
2. RTK activates GRB2.
3. GRB2 activates SOS.
4. SOS activates RAS.
5. RAS activates RAF.
6. RAF activates MEK.
7. MEK activates ERK.

[Genes]
* EGF; epidermal growth factor (GeneID 1950)
* TGFA; transforming growth factor alpha (GeneID 7039)
* EREG; epiregulin (GeneID 2069)
* AREG; amphiregulin (GeneID 374)
* FGF1; fibroblast growth factor 1 (GeneID 2246)
* FGF2; fibroblast growth factor 2 (GeneID 2247)
* FGF3; fibroblast growth factor 3 (GeneID 2248)
* FGF4; fibroblast growth factor 4 (GeneID 2249)
* FGF17; fibroblast growth factor 17 (GeneID 8822)
* FGF6; fibroblast growth factor 6 (GeneID 2251)
* FGF7; fibroblast growth factor 7 (GeneID 2252)
* FGF8; fibroblast growth factor 8 (GeneID 2253)
* FGF9; fibroblast growth factor 9 (GeneID 2254)
* FGF10; fibroblast growth factor 10 (GeneID 2255)
* FGF16; fibroblast growth factor 16 (GeneID 8823)
* FGF5; fibroblast growth factor 5 (GeneID 2250)
* FGF18; fibroblast growth factor 18 (GeneID 8817)
* FGF20; fibroblast growth factor 20 (GeneID 26281)
* FGF22; fibroblast growth factor 22 (GeneID 27006)
* FGF19; fibroblast growth factor 19 (GeneID 9965)
* FGF21; fibroblast growth factor 21 (GeneID 26291)
* FGF23; fibroblast growth factor 23 (GeneID 8074)
* NGF; nerve growth factor (GeneID 4803)
* BDNF; brain derived neurotrophic factor (GeneID 627)
* NTF3; neurotrophin 3 (GeneID 4908)
* NTF4; neurotrophin 4 (GeneID 4909)
* INS; insulin (GeneID 3630)
* IGF1; insulin like growth factor 1 (GeneID 3479)
* IGF2; insulin like growth factor 2 (GeneID 3481)
* PDGFA; platelet derived growth factor subunit A (GeneID 5154)
* PDGFB; platelet derived growth factor subunit B (GeneID 5155)
* PDGFC; platelet derived growth factor C (GeneID 56034)
* PDGFD; platelet derived growth factor D (GeneID 80310)
* CSF1; colony stimulating factor 1 (GeneID 1435)
* KITLG; KIT ligand (GeneID 4254)
* FLT3LG; fms related receptor tyrosine kinase 3 ligand (GeneID 2323)
* VEGFA; vascular endothelial growth factor A (GeneID 7422)
* VEGFB; vascular endothelial growth factor B (GeneID 7423)
* PGF; placental growth factor (GeneID 5228)
* VEGFC; vascular endothelial growth factor C (GeneID 7424)
* VEGFD; vascular endothelial growth factor D (GeneID 2277)
* HGF; hepatocyte growth factor (GeneID 3082)
* ANGPT1; angiopoietin 1 (GeneID 284)
* ANGPT2; angiopoietin 2 (GeneID 285)
* ANGPT4; angiopoietin 4 (GeneID 51378)
* EFNA1; ephrin A1 (GeneID 1942)
* EFNA2; ephrin A2 (GeneID 1943)
* EFNA3; ephrin A3 (GeneID 1944)
* EFNA4; ephrin A4 (GeneID 1945)
* EFNA5; ephrin A5 (GeneID 1946)
* GDNF; glial cell derived neurotrophic factor (GeneID 2668)
* NRTN; neurturin (GeneID 4902)
* ARTN; artemin (GeneID 9048)
* PSPN; persephin (GeneID 5623)
* EGFR; epidermal growth factor receptor (GeneID 1956)
* ERBB2; erb-b2 receptor tyrosine kinase 2 (GeneID 2064)
* ERBB3; erb-b2 receptor tyrosine kinase 3 (GeneID 2065)
* ERBB4; erb-b2 receptor tyrosine kinase 4 (GeneID 2066)
* FGFR1; fibroblast growth factor receptor 1 (GeneID 2260)
* FGFR2; fibroblast growth factor receptor 2 (GeneID 2263)
* FGFR3; fibroblast growth factor receptor 3 (GeneID 2261)
* FGFR4; fibroblast growth factor receptor 4 (GeneID 2264)
* NGFR; nerve growth factor receptor (GeneID 4804)
* NTRK1; neurotrophic receptor tyrosine kinase 1 (GeneID 4914)
* NTRK2; neurotrophic receptor tyrosine kinase 2 (GeneID 4915)
* INSR; insulin receptor (GeneID 3643)
* IGF1R; insulin like growth factor 1 receptor (GeneID 3480)
* PDGFRA; platelet derived growth factor receptor alpha (GeneID 5156)
* PDGFRB; platelet derived growth factor receptor beta (GeneID 5159)
* CSF1R; colony stimulating factor 1 receptor (GeneID 1436)
* KIT; KIT proto-oncogene, receptor tyrosine kinase (GeneID 3815)
* FLT3; fms related receptor tyrosine kinase 3 (GeneID 2322)
* FLT1; fms related receptor tyrosine kinase 1 (GeneID 2321)
* FLT4; fms related receptor tyrosine kinase 4 (GeneID 2324)
* KDR; kinase insert domain receptor (GeneID 3791)
* MET; MET proto-oncogene, receptor tyrosine kinase (GeneID 4233)
* TEK; TEK receptor tyrosine kinase (GeneID 7010)
* EPHA2; EPH receptor A2 (GeneID 1969)
* RET; ret proto-oncogene (GeneID 5979)
* GRB2; growth factor receptor bound protein 2 (GeneID 2885)
* SOS1; SOS Ras/Rac guanine nucleotide exchange factor 1 (GeneID 6654)
* SOS2; SOS Ras/Rho guanine nucleotide exchange factor 2 (GeneID 6655)
* HRAS; HRas proto-oncogene, GTPase (GeneID 3265)
* KRAS; KRAS proto-oncogene, GTPase (GeneID 3845)
* NRAS; NRAS proto-oncogene, GTPase (GeneID 4893)
* ARAF; A-Raf proto-oncogene, serine/threonine kinase (GeneID 369)
* BRAF; B-Raf proto-oncogene, serine/threonine kinase (GeneID 673)
* RAF1; Raf-1 proto-oncogene, serine/threonine kinase (GeneID 5894)
* MAP2K1; mitogen-activated protein kinase kinase 1 (GeneID 5604)
* MAP2K2; mitogen-activated protein kinase kinase 2 (GeneID 5605)
* MAPK1; mitogen-activated protein kinase 1 (GeneID 5594)
* MAPK3; mitogen-activated protein kinase 3 (GeneID 5595)

[Network maps]
* MAPK signaling (nt06526)

[Pathways]
* MAPK signaling pathway (hsa04010)

[References]
* Molina JR and Adjei AA. The Ras/Raf/MAPK pathway. J Thorac Oncol 1:7-9 (2006) doi:10.1016/S1556-0864(15)31506-9
* Braicu C et al. A Comprehensive Review on MAPK: A Promising Therapeutic Target in Cancer. Cancers (Basel) 11:1618 (2019) doi:10.3390/cancers11101618
